Compound: Landomycin E
KEGG compound C18685

[Properties]
  Formula: C37H44O14
  Exact mass: 712.2731
  Mol weight: 712.73

[Reactions]
  Landomycin D <=> Landomycin E (R09349)
  Landomycin E <=> Landomycin J (R09360)

[Pathways]
  Biosynthesis of type II polyketide products (map01057)
  Biosynthesis of secondary metabolites (map01110)

[Classification]
  Lipids > PK  Polyketides > PK08 Angucyclines
  Secondary metabolites in pathway maps [br08011.html] > Biosynthetic pathways and modules of secondary metabolites

[Cross-references]
  PubChem: 124489359
